The Arsenical Resistance-3 (ACR3) Family (TC 2.A.59)

Transporter Classification Database family. Class 2: Electrochemical Potential-driven Transporters; subclass 2.A: Porters (uniporters, symporters, antiporters). Superfamily: BART Superfamily.

Two proteins of the ACR3 family were originally functionally characterized. These proteins are the ACR3 protein of Saccharomyces cerevisiae, also called the ARR3 protein (Wysocki et al., 1997), and the 'ArsB' protein of Bacillus subtilis (Sato and Kobayashi, 1998). The latter protein is not related to ArsB of E. coli. The former yeast protein is present in the plasma membrane and pumps arsenite and antimonite, but not arsenate, tellurite, cadmium or phenylarsine oxide out of the cell in response to the pmf. It uses a proton antiport mechanism to extrude the anions with low affinity (Maciaszczyk-Dziubinska et al., 2011). The Bacillus protein exports both arsenite and antimonite. The exact transport mechanism is not established. Bacillus Acr3 probably has a 10 TMS topology (Aaltonen and Silow, 2008).

ACR3 of S. cerevisiae is 404 amino acyl residues long and exhibits 10 putative(TMSs. Homologues are found in Mycobacterium tuberculosis (498 aas; gbZ80225), Archaeoglobus fulgidus (370 aas; gbAE001071), Methanobacterium thermoautotrophicum (365 aas; gbAE000865) and Synechocystis (383 aas; spP74311). Thus, members of the ACR3 family are found in bacteria, archaea and eukarya. Sequence similarity of several members of the Acr3 family with members of the bile acid:Na+ symporter (BASS) family (TC #2.A.28) is sufficient to establish homology. The ACR3 family belongs to the BART superfamily (Mansour et al., 2007). When an ACR3 protein functions with an ATPase, that ATPase is a member of the ArsA superfamily.

Bioinformatic analyses have suggested that some ACR3 porters are encoded within operons together with ArsA-like ATPases, implying that some of these porters may be driven by ATP hydrolysis as primary active transporters (Castillo and Saier, 2010). This may occur in addition to or instead of the secondary active transport mechanism established for ACR3 members noted above. Homologous ATPases are found in families 3.A.4, 3.A.19 and 3.A.21 as well as 2.A.59. A region of the ABC ATPase (3.A.1.26.8; the ribose transporter) shows significant sequence similarity to the ArsA under 3.A.19.1.1 (28% identical; 49% similarity, 0 gaps, e-5) as revealed by TC Blast.

ACR3 family members confer high-level resistance to toxic metalloids in various microorganisms and lower plants. Based on the structural model constructed by AlphaFold2, the Acr3 antiporter from Bacillus subtilis (Acr3(Bs) ) exhibits a typical NhaA structural fold, with two discontinuous helices of TMSs 4 and 9 interacting with each other and forming an X-shaped structure. Lv et al. 2022 investigated the evolutionary conservation among 300 homologous sequences and identified three conserved motifs in both the discontinuous helices and TMS5. Through site-directed mutagenesis, microscale thermophoresis (MST), and fluorescence resonance energy transfer (FRET) analyses, the identified Motif C in TMS9 was found to be a critical element for substrate binding, in which N292 and E295 are involved in substrate coordination, while R118 in TMS4 and E322 in TMS10 are responsible for structural stabilization. The highly conserved residues on Motif B of TMS5 are potentially key factors in the protonation/deprotonation process. These consensus motifs and residues are essential for metalloid compound translocation of Acr3 antiporter (Lv et al. 2022).

The generalized reaction catalyzed by members of the ACR3 family is:

Arsenite or antimonite (in) Arsenite or antimonite (out)